Candidate Homo sapiens genes, from OCR of the figure and alias matching: TRAF6, MTOR, RELA

Caption: BMP signaling pathways. Once BMP receptors (BMPR) are stimulated they form a complex and initiate an intracellular transduction cascade. In the canonical pathway, BMP receptors phosphorylate and activate the SMAD family of transcription factors that transduce the signal to the nucleus. Besides SMADs, BMPs modulate other intracellular signaling pathways (non-canonical BMP signaling) including PI3K/AKT and various types of MAPKs pathways.
Paper: Interplay between BMPs and Reactive Oxygen Species in Cell Signaling and Pathology. Cristina Sánchez-de-Diego, et al. Biomolecules. 2019 Oct;9(10):534. PMC6843432, Figure 1
Pathway figure: BMP signaling pathways
